NRDE2 (Homo sapiens): relations recorded in Comparative Toxicogenomics Database
This database curates links between chemicals and genes. Its gene-to-gene pairs are inferred by rule, often only because both genes are linked to the same chemical, so the cited papers may not show a direct effect.

NRDE2 has its expression controlled by NOG [PMID 27188386].
NRDE2 is affected by (+)-catechin [PMID 24763279]; Resveratrol [PMID 23557933]; aristolochic acid A [PMID 33212167]; benzo[a]pyrene [PMID 27901495]; butanal [PMID 26079696]; copper(II) sulfate [PMID 19549813]; crocidolite asbestos [PMID 29523930]; dorsomorphin [PMID 27188386]; formaldehyde [PMID 20655997]; methotrexate [PMID 24449571]; methylmercury chloride [PMID 28001369]; silicon dioxide [PMID 25351596]; trichostatin A [PMID 28542535]; urethane [PMID 28818685]; valproic acid [PMID 23179753, 24383497, 24935251, 25979313, 26272509, 27188386].